Organism: Exiguobacterium sp. (strain ATCC BAA-1283 / AT1b)

Sub-pathway: chorismate from D-erythrose 4-phosphate and phosphoenolpyruvate
Step 2 of 7: 3-dehydroquinate synthase, gene aroB (EAT1b_2999), UniProt C4L6N4, EC 4.2.3.4
  7-phospho-2-dehydro-3-deoxy-D-arabino-heptonate = 3-dehydroquinate + phosphate [RHEA:21968]
  Cofactors: Co(2+), Zn(2+), NAD(+)
  Location: Cytoplasm
  Function: Catalyzes the conversion of 3-deoxy-D-arabino-heptulosonate 7-phosphate (DAHP) to dehydroquinate (DHQ).
  Evidence for the pathway: by sequence model
Step 3 of 7: 3-dehydroquinate dehydratase, gene aroQ (EAT1b_0528), UniProt C4L3G2, EC 4.2.1.10
  3-dehydroquinate = 3-dehydroshikimate + H2O [RHEA:21096]
  Function: Catalyzes a trans-dehydration via an enolate intermediate.
  Evidence for the pathway: by sequence model
Step 4 of 7: Shikimate dehydrogenase (NADP(+)), gene aroE (EAT1b_2517), UniProt C4L3U2, EC 1.1.1.25
  shikimate + NADP(+) = 3-dehydroshikimate + NADPH + H(+) [RHEA:17737]
  Function: Involved in the biosynthesis of the chorismate, which leads to the biosynthesis of aromatic amino acids. Catalyzes the reversible NADPH linked reduction of 3-dehydroshikimate (DHSA) to yield shikimate (SA).
  Evidence for the pathway: by sequence model
Step 7 of 7: Chorismate synthase, gene aroC (EAT1b_2998), UniProt C4L6N3, EC 4.2.3.5
  5-O-(1-carboxyvinyl)-3-phosphoshikimate = chorismate + phosphate [RHEA:21020]
  Cofactors: FMNH2
  Function: Catalyzes the anti-1,4-elimination of the C-3 phosphate and the C-6 proR hydrogen from 5-enolpyruvylshikimate-3-phosphate (EPSP) to yield chorismate, which is the branch point compound that serves as the starting substrate for the three terminal pathways of aromatic amino acid biosynthesis. This reaction introduces a second double bond into the aromatic ring system.
  Evidence for the pathway: by sequence model

Pathway: chorismate biosynthesis (metabolic intermediate biosynthesis) in Exiguobacterium sp. (strain ATCC BAA-1283 / AT1b).
